Ligand: Icam5
Organism: Mus musculus
Protein name: Intercellular adhesion molecule 5

Receptors in cell-cell communication lists:
Itgal (Integrin alpha-L): listed by Cain 2020, CellTalkDB, ConnectomeDB2025, LIANA mouse consensus, NicheNet v1, OmniPath ligrecextra, Skelly 2018; inferred from the human pair; stimulation; PMID 18691975, 10741396, 8995416
Itgb2 (Integrin beta-2): listed by Cain 2020, CellTalkDB, ConnectomeDB2025, LIANA mouse consensus, NicheNet v1, Skelly 2018; inferred from the human pair; PMID 18223167, 18691975, 10741396, 8995416
Cd209a (CD209 antigen-like protein A): listed by CellChatDB v2; ICAM signalling; cell-cell contact; PMID 15795245
Cd209f: listed by CellChatDB v2; ICAM signalling; cell-cell contact; PMID 15795245
D3YYP8: listed by OmniPath ligrecextra; stimulation; PMID 10741396, 8995416
Fzd6 (Frizzled-6): listed by NicheNet v1; predicted
Itgb1 (Integrin beta-1): listed by ConnectomeDB2025; PMID 23015592
Ret (Proto-oncogene tyrosine-protein kinase receptor Ret): listed by NicheNet v1; predicted
Robo1 (Roundabout homolog 1): listed by NicheNet v1; predicted
Robo2 (Roundabout homolog 2): listed by NicheNet v1; predicted
Sort1 (Sortilin): listed by NicheNet v1; predicted